Enzyme class EC 5.-.-.-: Isomerases

Members:

- EC 5.1.-.-: Racemases and epimerases
- EC 5.2.-.-: Cis-trans-isomerases
- EC 5.3.-.-: Intramolecular oxidoreductases
- EC 5.4.-.-: Intramolecular transferases
- EC 5.5.-.-: Intramolecular lyases
- EC 5.6.-.-: Isomerases altering macromolecular conformation
- EC 5.99.-.-: Other isomerases
